Trim26 (MGI:MGI:1337056)
GO-CAM causal activity model. Organism: Mus musculus.

Other statements:
- Trim26 (located in cytoplasm) [direct assay: PMID 11331580]